Nfkbiz mouse PMID:26776679
GO-CAM causal activity model. Organism: Mus musculus.
Gene products: Nfkbiz

Activities:
1. activity of Nfkbiz [PMID 26776679]
   part of: inflammatory response to wounding [PMID 26776679]

2. activity of Nfkbiz [PMID 26776679]
   part of: response to folic acid [PMID 26776679]

3. activity of Nfkbiz [PMID 26776679]
   part of: response to cisplatin [PMID 26776679]

4. activity of Nfkbiz [PMID 26776679]
   part of: response to lipopolysaccharide [PMID 26776679]

5. activity of Nfkbiz [PMID 26776679]
   part of: response to cytokine [PMID 26776679]

6. activity of Nfkbiz [PMID 26776679]
   part of: chemokine production [PMID 26776679]

7. activity of Nfkbiz [PMID 26776679]
   part of: execution phase of apoptosis [PMID 26776679]